MNXR175396: dATP(dGTP)-DNA purinetransferase

Reaction: a deoxyribonucleic acid (MNXM162317) + 2-deoxyribose 5-triphosphate (MNXM91171) = dATP (MNXM286) + Depurinated-DNA (MNXM728960)
Not balanced or not checked.
Compounds:
- a deoxyribonucleic acid (MNXM162317; metacycM:DNA-N), C10H14O14P3*4, charge -3, SMILES [*]OP(=O)([O-])OC[C@H]1O[C@@H]([*])C[C@@H]1OP(=O)([O-])OC[C@H]1O[C@@H]([*])C[C@@H]1OP(=O)([O-])O[*]
- 2-deoxyribose 5-triphosphate (MNXM91171; chebi:72943), C5H9O13P3, charge -4, SMILES O=P([O-])([O-])OP(=O)([O-])OP(=O)([O-])OC[C@H]1O[C@@H](O)C[C@@H]1O
- dATP (MNXM286; chebi:61404), C10H12N5O12P3, charge -4, SMILES NC1=NC=NC2=C1N=CN2[C@H]1C[C@H](O)[C@@H](COP(=O)([O-])OP(=O)([O-])OP(=O)([O-])[O-])O1
- Depurinated-DNA (MNXM728960; seedM:cpd26946), C10H15O15P3*3, charge -3, SMILES [*]OP(=O)([O-])OC[C@H]1O[C@@H](O)C[C@@H]1OP(=O)([O-])OC[C@H]1O[C@@H]([*])C[C@@H]1OP(=O)([O-])O[*]
EC numbers: 2.6.99.1 (dATP(dGTP)--DNA purinetransferase)

The same reaction in each source database:
- ModelSEED rxn19446 (dATP(dGTP)-DNA purinetransferase; DATPDGTP--DNA-PURINE-TRANSFERASE-RXN.c; dATP(dGTP):depurinated-DNA purine transferase): dATP + Depurinated-DNA = Deoxyribose triphosphate + DNA-N
